Chad (MGI:MGI:1096866)
Organism: Mus musculus
Type: Gene Ontology causal activity model

Annotated activities:
- Chad acts causally upstream of or within negative regulation of bone trabecula formation [mutant phenotype: PMID 23755099]
- Chad acts causally upstream of or within bone development (results in development of epiphyseal plate) [mutant phenotype: PMID 23755099]